VTC2 cycle

Organism: Arabidopsis thaliana
Source: AraCyc 15.0

Steps:
1. GDP-β-L-galactose + α-D-mannose 1-phosphate => GDP-α-D-mannose + β-L-galactose 1-phosphate (EC 2.7.7.69; RXN4FS-12)
   enzyme: GDP-L-galactose:hexose-1-phosphate guanylyltransferase, encoded by VTC2 (AT4G26850.1); evidence: experimental, PMID 17485667. Note: In this study, it was shown D-mannose-1-phosphate was a significantly better guanyl acceptor than phosphate or pyrophosphate. Other sugar phosphates including D-glucose-1-phosphate, D-galactose-1-phosphate and L-myoinositol-1-phosphate are all good guanyl acceptors.
   follows step 2
2. GDP-α-D-mannose <=> GDP-β-L-galactose (EC 5.1.3.18; RXN-1882)
   enzyme: GDP-D-mannose-3",5"-epimerase, encoded by GME (AT5G28840.1); evidence: experimental, PMID 12954624

Genes (2): VTC2, GME

Identifier: PWY4FS-12
Synonyms: GDP-D-mannose biosynthesis
Pathway class: Sugar Degradation
Linked pathways: β-L-galactose 1-phosphate -> L-ascorbate biosynthesis I (L-galactose pathway)
Evidence: experimental
References: PMID 17485667

Summary:
Ascorbate (vitamin C) is an important antioxidant and an enzyme cofactor. Higher plants and higher animals (but not humans) can synthesize ascorbate. Plants provide the major dietary vitamin C source for humans. The plant ascorbate biosynthesis pathways have only been recently proposed. They differ from what was found in mammals. 

About the different routes of ascorbate biosynthesis in plants:

The existence of alternative routes in plants and the contribution of each route to ascorbate biosynthesis in vivo have been under debate. Wheeler et al originally proposed a so called linear L-galactose pathway (see L-ascorbate biosynthesis I (L-galactose pathway)) that will require PMI (phosphomannose isomerase), PMM (phosphomannomutase) and VTC1 (GDP-D-mannose pyrophosphorylase) among the others [PMID 9620799]. The failure of detecting PMI activity in many plants in the past has prompted the search for alternative routes and the subsequent proposal of the L-gulose pathway (see L-ascorbate biosynthesis II (L-gulose pathway)) [PMID 12954627], VTC2 cycle (depicted here) [PMID 17485667], and extended VTC2 cycle (see extended VTC2 cycle) [PMID 17950389]. However, the recent detection of PMI activity in Arabidopsis, the lower ascorbate contents observed in a PMI silencing line of tobacco, and conversely the higher ascorbate contents obtained in a PMI over-expressing line, and the lower ascorbate levels in the Arabidopsis VTC1 mutants all argue in favor of the linear L-galactose pathway (reviewed in [PMID 18824398]). 

Another controversial is on VTC2/VTC5. Two activities of VTC2 have been reported, GDP-L-galactose phosphorylase and GDP-L-galactose: hexose-1-P guanylyltransferase. One study suggested the major activity of VTC2 being the guanylyltransferase activity [PMID 17485667], whereas another study suggested phosphorylase being the major activity of VTC2 [PMID 17462988]. The guanylyltransferase activity is critical for the VTC2 cycle and the extended VTC2 cycle. Nonetheless, both activities lead to the formation of L-galactose-1-P, an intermediate in the L-galactose pathway. Arabidopsis double mutants of VTC2/VTC5 are seedling lethal, which can be rescued by supplementation with L-galactose [PMID 17877701]. It demonstrates that the L-galactose pathway is a critical source of ascorbate, at least in Arabidopsis. 

The extended VTC2 cycle, includes an extra yet unidentified enzyme in comparison with the VTC2 cycle. The putative GDP-D-mannose 2"-epimerase catalyzes the reversible conversion of GDP-D-glucose to GDP-D-mannose. GDP-D-glucose, that can be formed by VTC2, strongly inhibits the GDP-D-mannose 3",5"-epimerase, another enzyme in the VTC2 cycle. Thus, the conversion of the "toxic" GDP-D-glucose by the extended VTC2 cycle puts the pathway in favor over the original VTC2 cycle (reviewed in [PMID 17950389]). In addition, the extended VTC2 cycle can make direct use of D-glucose-1-P which is derived from photosynthesis. 

The intermediate GDP-sugars in ascorbate biosynthesis are also substrates for cell wall polysaccharides and protein glycosylation.
